CREB1
Type: protein
Organism: Homo sapiens
Identifier: P16220-1
Protein name: Cyclic AMP-responsive element-binding protein 1

Curated causal relations that act on it:
CEBPB (CCAAT/enhancer-binding protein beta) up-regulates the activity of CREB1 by binding.
  Evidence (PMID 12773552; Chlorocebus aethiops, COS-7 cell): We conclude that C/EBP-β can directly bind to the N-terminal Q1 domain of CREB in addition to binding to the leucine zipper domain. The transactivation potential of full-length CREB fused to the DNA-binding domain of Gal4 was increased synergistically by calcium and cGMP, and overexpression of C/EBP-β enhanced the effect, while a dominant negative C/EBP inhibited it